zymosterol biosynthesis

Organism: Saccharomyces cerevisiae S288C
Source: YeastPathways SGD 22.5

Steps:
1. L-carnitine [out] + O-acetyl-L-carnitine [in] => L-carnitine [in] + O-acetyl-L-carnitine [out] (RXN3O-9820; location: cytosol to mitochondrial lumen)
   enzyme: L-carnitine/O-acetyl-L-carnitine exchange, encoded by CRC1 (YOR100C)
2. 4,4-dimethyl-cholesta-8,14,24-trienol + NADPH + H+ => 4,4-dimethylzymosterol + NADP+ (EC 1.3.1.70; RXN66-306)
   enzyme: C-14 sterol reductase, encoded by ERG24 (YNL280C); inhibited by fenpropimorph; evidence: experimental, PMID 1418625
3. FAD [out] => FAD [in] (RXN3O-9821; location: cytosol to mitochondrial lumen)
   enzyme: mitochondrial flavin adenine dinucleotide carrier protein, encoded by FLX1 (YIL134W)
4. NAD+ [out] => NAD+ [in] (RXN3O-9822; location: cytosol to mitochondrial lumen)
   enzyme: mitochondrial NAD+ carrier protein, encoded by YIA6 (YIL006W), YEA6 (YEL006W)
5. NAD+ [out] + dAMP [in] => NAD+ [in] + dAMP [out] (RXN3O-9823; location: cytosol to mitochondrial lumen)
   enzyme: NAD+/dAMP antiporter, encoded by YIA6 (YIL006W)
   enzyme: NAD+dAMP exchange, encoded by YEA6 (YEL006W)
6. 4α-carboxy-4β-methyl-5α-cholesta-8,24-dien-3β-ol + NAD(P)+ => 3-dehydro-4-methylzymosterol + NAD(P)H + CO2 (EC 1.1.1.170; RXN66-313)
   enzyme: 4α-carboxy-4β-methyl-5α-cholesta-8,24-dien-3β-ol:NAD(P)+ 3-oxidoreductase (decarboxylating), encoded by ERG26 (YGL001C); evidence: experimental, PMID 9811880
7. H+ + 3-dehydro-4-methylzymosterol + NADPH => 4α-methyl-zymosterol + NADP+ (EC 1.1.1.270; RXN66-314)
   enzyme: 3-keto-4-methylzymosterol reductase, encoded by ERG27 (YLR100W); evidence: experimental, PMID 10535978
8. NAD+ [out] + dGMP [in] => NAD+ [in] + dGMP [out] (RXN3O-9824; location: cytosol to mitochondrial lumen)
   enzyme: NAD+/dGMP antiporter, encoded by YIA6 (YIL006W)
   enzyme: NAD+dGMP exchange, encoded by YEA6 (YEL006W)
9. a pyrimidine 2'-deoxyribonucleoside 5'-triphosphate [out] + a 2'-deoxyribonucleoside 5'-monophosphate [in] => a pyrimidine 2'-deoxyribonucleoside 5'-triphosphate [in] + a 2'-deoxyribonucleoside 5'-monophosphate [out] (RXN3O-9825; location: cytosol to mitochondrial lumen)
   enzyme: pyrimidine deoxynucleoside triphosphate/pyrimidine deoxynucleoside monophosphate antiporter, encoded by RIM2 (YBR192W)
10. a pyrimidine ribonucleoside 5'-triphosphate [out] + a pyrimidine ribonucleoside 5'-monophosphate [in] => a pyrimidine ribonucleoside 5'-triphosphate [in] + a pyrimidine ribonucleoside 5'-monophosphate [out] (RXN3O-9826; location: cytosol to mitochondrial lumen)
   enzyme: pyrimidine nucleoside triphosphate/pyrimidine nucleoside monophosphate antiporter, encoded by RIM2 (YBR192W)
11. 4α-carboxy-5α-cholesta-8,24-dien-3β-ol + NAD(P)+ => zymosterone + NAD(P)H + CO2 (EC 1.1.1.170; RXN66-318)
   enzyme: 4α-carboxy-5α-cholesta-8,24-dien-3β-ol:NAD(P)+ 3-oxidoreductase (decarboxylating), encoded by ERG26 (YGL001C); evidence: experimental, PMID 9811880
12. H+ + zymosterone + NADPH => zymosterol + NADP+ (EC 1.1.1.270; RXN66-319)
   enzyme: 5α-cholesta-8,24-dien-3-one reductase, encoded by ERG27 (YLR100W); evidence: experimental, PMID 10535978

Genes (10): CRC1, ERG24, FLX1, YIA6, YEA6, ERG26, ERG27, RIM2, ERG11, ERG25

Identifier: PWY-6074-1
Pathway class: Sterol Biosynthesis
Part of: superpathway of ergosterol biosynthesis I
Linked pathways: lanosterol -> lanosterol biosynthesis; zymosterol -> ergosterol biosynthesis I
